SARS-CoV-1 Infection

Organism: Homo sapiens
Source: Reactome R-HSA-9678108

Parent pathway: SARS-CoV Infections
Contains the pathways:
- Attachment and Entry (followed by: Translation of Replicase and Assembly of the Replication Transcription Complex)
- Translation of Replicase and Assembly of the Replication Transcription Complex (followed by: SARS-CoV-1 Genome Replication and Transcription)
- SARS-CoV-1 Genome Replication and Transcription (followed by: Translation of Structural Proteins)
- Translation of Structural Proteins (followed by: Virion Assembly and Release)
- Virion Assembly and Release
- SARS-CoV-1-host interactions

The SARS-CoV-1 coronavirus is the causative agent of the outbreak of severe acute respiratory syndrome in 2003 that caused 8,098 known cases of the disease and 774 deaths. The molecular events involved in viral infection and the response of the human host to it have since been studied in detail and are annotated here (de Wit et al. 2016; Marra et al. 2003). The SARS-CoV-1 viral infection pathway here uses entries listed in the UniProt "Human SARS coronavirus (SARS-CoV) (Severe acute respiratory syndrome coronavirus)" taxonomy.
SARS-CoV-1 infection begins with the binding of viral S (spike) protein to cell surface angiotensin converting enzyme 2 (ACE2) and endocytosis of the bound virion. Within the endocytic vesicle, host proteases mediate cleavage of S protein into S1 and S2 fragments, leading to S2-mediated fusion of the viral and host endosome membranes and release of the viral capsid into the host cell cytosol. The capsid is uncoated to free the viral genomic RNA, whose cap-dependent translation produces polyprotein pp1a and, by means of a 1-base frameshift, polyprotein pp1ab. Autoproteolytic cleavage of pp1a and pp1ab generates 15 or 16 nonstructural proteins (nsps) with various functions. Importantly, the RNA dependent RNA polymerase (RdRP) activity is encoded in nsp12. Nsp3, 4, and 6 induce rearrangement of the cellular endoplasmic reticulum membrane to form cytosolic double membrane vesicles (DMVs) where the viral replication transcription complex is assembled and anchored. With viral genomic RNA as a template, viral replicase-transcriptase synthesizes a full length negative sense antigenome, which in turn serves as a template for the synthesis of new genomic RNA. The replicase-transcriptase can also switch template during discontinuous transcription of the genome at transcription regulated sequences to produce a nested set of negative-sense subgenomic (sg) RNAs, which are used as templates for the synthesis of positive-sense sgRNAs that are translated to generate viral proteins. Finally, viral particle assembly occurs in the ER Golgi intermediate compartment (ERGIC). Viral M protein provides the scaffold for virion morphogenesis (Fung & Liu 2019; Masters 2006).
References, PMID: 27344959, 16877062, 31226023, 12730501

Members (sub-pathways included) (143): ACE2, BCL2L1, BECN1, BST2, CANX, CASP1, CAV1, CHMP2A, CHMP2B, CHMP3, CHMP4A, CHMP4B, CHMP4C, CHMP6, CHMP7, CTSL, DDX5, EEF1A1, EP300, FAU, FKBP1A, GALNT1, GANAB, GSK3A, GSK3B, HNRNPA1, IFIH1, IKBKE, IRAK2, IRF3, ITCH, KPNA2, KPNB1, MAP1LC3B, MAVS, MGAT1, MOGS, NFKB1, NFKBIA, NLRP3, NMI, NPIPB3, NPM1, PALS1, PARP10, PARP14, PARP16, PARP4, PARP6, PARP8, PARP9, PCBP2, PDPK1, PIK3C3, PIK3R4, PKLR, PPIA, PPIB, PPIG, PPIH, PRKCSH, PSMC6, PYCARD, RB1, RCAN3, RELA, RIGI, RIPK3, RPS10, RPS11, RPS12, RPS13, RPS14, RPS15, RPS15A, RPS16, RPS17, RPS18, RPS19, RPS2, RPS20, RPS21, RPS23, RPS24, RPS25, RPS26, RPS27, RPS27A, RPS27L, RPS28, RPS29, RPS3, RPS3A, RPS4X, RPS4Y1, RPS4Y2, RPS5, RPS6, RPS7, RPS8, RPS9, RPSA, RUNX1, SERPINE1, SFN, SFTPD, SIKE1, SMAD3, SMAD4, SP1, ST3GAL1, ST3GAL2, ST3GAL3, ST3GAL4, ST6GAL1, ST6GALNAC2, ST6GALNAC3, ST6GALNAC4, STING1, SUMO1, TBK1, TKFC, TLR7, TMPRSS2, TOMM70, TRAF3, TRAF6, TRIM25, UBA52, UBB, UBC, UBE2I, UVRAG, VCP, VHL, X03205, YWHAB, YWHAE, YWHAG, YWHAH, YWHAQ, YWHAZ, ZCRB1
Severe acute respiratory syndrome-related coronavirus genes: 1a, 3a, 3b, 6, 7a, 8b, 9b, E, M, N, NC_004718.3, S, rep